Causal activity model. Organism: Xenopus laevis.

1. activity of foxj1.L [gain-of-function mutant phenotypic, loss-of-function mutant phenotype: PMID 31884020]
   input: cfap43.L [PMID 31884020]
   occurs in: axoneme [PMID 31884020]
   part of: multi-ciliated epithelial cell differentiation [PMID 31884020]

Gene products: cfap43.L, foxj1.L

Model: Axoneme development enabled by foxj1.L in Xenopus